Pathway: L-lysine biosynthesis via DAP pathway
Organism: Acinetobacter baumannii (strain ACICU)

Class: Amino-acid biosynthesis

Sub-pathway: (S)-tetrahydrodipicolinate from L-aspartate
Step 4 of 4: 4-hydroxy-tetrahydrodipicolinate reductase, gene dapB (ACICU_03642), UniProt B2I2G4, EC 1.17.1.8
  (S)-2,3,4,5-tetrahydrodipicolinate + NAD(+) + H2O = (2S,4S)-4-hydroxy-2,3,4,5-tetrahydrodipicolinate + NADH + H(+) [RHEA:35323]
  (S)-2,3,4,5-tetrahydrodipicolinate + NADP(+) + H2O = (2S,4S)-4-hydroxy-2,3,4,5-tetrahydrodipicolinate + NADPH + H(+) [RHEA:35331]
  Location: Cytoplasm
  Function: Catalyzes the conversion of 4-hydroxy-tetrahydrodipicolinate (HTPA) to tetrahydrodipicolinate.
  Evidence for the pathway: by sequence model

Sub-pathway: LL-2,6-diaminopimelate from (S)-tetrahydrodipicolinate (succinylase route)
Step 1 of 3: 2,3,4,5-tetrahydropyridine-2,6-dicarboxylate N-succinyltransferase, gene dapD (ACICU_02814), UniProt B2HWR7, EC 2.3.1.117
  (S)-2,3,4,5-tetrahydrodipicolinate + succinyl-CoA + H2O = (S)-2-succinylamino-6-oxoheptanedioate + CoA [RHEA:17325]
  Location: Cytoplasm
  Evidence for the pathway: by sequence model
Step 3 of 3: Succinyl-diaminopimelate desuccinylase, gene dapE (ACICU_03057), UniProt B2HY23, EC 3.5.1.18
  N-succinyl-(2S,6S)-2,6-diaminopimelate + H2O = (2S,6S)-2,6-diaminopimelate + succinate [RHEA:22608]
  Cofactors: Zn(2+), Co(2+)
  Function: Catalyzes the hydrolysis of N-succinyl-L,L-diaminopimelic acid (SDAP), forming succinate and LL-2,6-diaminopimelate (DAP), an intermediate involved in the bacterial biosynthesis of lysine and meso-diaminopimelic acid, an essential component of bacterial cell walls.
  Evidence for the pathway: by sequence model

Sub-pathway: DL-2,6-diaminopimelate from LL-2,6-diaminopimelate
Step 1 of 1: Diaminopimelate epimerase, gene dapF (ACICU_02874), UniProt B2HX82, EC 5.1.1.7
  (2S,6S)-2,6-diaminopimelate = meso-2,6-diaminopimelate [RHEA:15393]
  Location: Cytoplasm
  Function: Catalyzes the stereoinversion of LL-2,6-diaminopimelate (L,L-DAP) to meso-diaminopimelate (meso-DAP), a precursor of L-lysine and an essential component of the bacterial peptidoglycan.
  Evidence for the pathway: by sequence model
